Relations of Homo sapiens ZNF705B in Comparative Toxicogenomics Database, through Pathway Commons

ZNF705B is affected by 2-palmitoylglycerol [PMID 37199045]; bisphenol F [PMID 31601247].